# CERT1
Organism: Homo sapiens
Modification: phosphorylation
Protein name: Ceramide transfer protein

Substrates and sites (the sources may list a subunit or partner of the modifying enzyme):
- COL4A3: Ser1435 [PhosphoSite]